Organism: Pseudomonas aeruginosa PAO1
Location: Cytoplasmic
Specific function: DNA binding

Protein: probable transcriptional regulator (PA2270)